Regulon: MlnR regulon
Species: Ralstonia eutropha H16
Database: RegPrecise 3
Biological process: Malonate metabolism
Regulator family: GntR/Others
Regulator locus tag: H16_A2982
Regulog: MlnR - Ralstonia
Regulator type: Transcription factor
Size: 5 genes in 1 operons
Method: comparative genomics reconstruction; positions are relative to the first gene's start codon

Regulated operons:
Operon mlnR-matA-h16_A2980-h16_A2979-matB
  Site: TAATCCATAATTATGAATTA at -102 (score 6.6)
  mlnR (H16_A2982): Transcriptional regulator of malonate metabolism, GntR family
  matA (H16_A2981): Malonyl-CoA decarboxylase
  h16_A2980 (H16_A2980): putative exported protein
  h16_A2979 (H16_A2979): methylmalonyl CoA decarboxylase/enoyl-CoA hydratase/isomerase
  matB (H16_A2978): Malonyl-CoA ligase (EC 6.2.1.3)
